Pathway: Amino-acid degradation
Organism: Arabidopsis thaliana (Mouse-ear cress)

Class: Amino-acid degradation

Member: 2-oxoadipate dioxygenase/decarboxylase, chloroplastic, gene At1g07040, UniProt Q9LMJ7, EC 1.13.11.93
  2-oxoadipate + O2 => (R)-2-hydroxyglutarate + CO2 [RHEA:71787] PMID:32523014
  Cofactors: Fe(2+)
  Location: Plastid, chloroplast
  Evidence for the pathway: curator inference
